MNXR167686: reaction in the MetaNetX namespace

Reaction: (2E,13Z)-eicosadienoyl-CoA + H2O = (R)-3-hydroxy-(13Z)-eicosenoyl-CoA
Mass and charge balanced.

The same reaction in each source database:
- Rhea 39699: (R)-3-hydroxy-(13Z)-eicosenoyl-CoA = (2E,13Z)-eicosadienoyl-CoA + H2O
